Organism: Pseudomonas aeruginosa PAO1
Location: Cytoplasmic Membrane
General function: protein secretion by the type VI secretion system, cellular protein metabolic process, protein phosphorylation
Specific function: transferase activity, transferring phosphorus-containing groups, protein kinase activity, ATP binding, protein serine/threonine kinase activity

Reactions:
Protein-L-serine-or-L-threonine + ATP => Protein-Ser-or-Thr-phosphate + ADP + Hydrogen ion

Gene Ontology:
Function: transferase activity, transferring phosphorus-containing groups; protein kinase activity; ATP binding; protein serine/threonine kinase activity
Process: protein secretion by the type VI secretion system; cellular protein metabolic process; protein phosphorylation

Protein: Stk1 (stk1, PA1671)